Organism: Mus musculus
Source: miRTarBase
Content: experimentally tested microRNA to target interactions; genes are those of the organism named

Repressed targets with strong evidence (2):
- Smad2 (SMAD family member 2): Luciferase reporter assay, qRT-PCR, Western blot; PMID 22095742, 27641158
- Smad4 (SMAD family member 4): Luciferase reporter assay, qRT-PCR, Western blot; PMID 22095742

microRNA: hsa-miR-18a-5p
